Class: enzyme

Ligands:
β-Cyano-L-alanine (inhibitor, inhibition; pIC50 5.8; human; PMID 23488457)
aminoethoxyvinylglycine (inhibitor, inhibition; pIC50 6.0; human; PMID 23488457)
aminooxyacetic acid (inhibitor, inhibition; pIC50 6.0; human; PMID 23488457)
propargylglycine (inhibitor, inhibition, non-selective; pIC50 4.4; human; PMID 23488457)

Target: Cystathionine γ-lyase
Family: Hydrogen sulphide synthesis
Genes: human CTH; mouse Cth; rat Cth